Regulon: PyrR regulon
Species: Streptococcus dysgalactiae subsp. equisimilis GGS_124
Database: RegPrecise 3
Biological process: Pyrimidine metabolism
Effector: PyrR
Regulator family: RF00515
Regulog: PyrR - Streptococcaceae
Regulator type: RNA regulatory element
Size: 6 genes in 4 operons
Method: comparative genomics reconstruction; positions are relative to the first gene's start codon

Regulated operons:
- pyrF-pyrE. Element: AAAAACCTTTAAATG... at -153 (score 65.4). Genes: pyrF (SDEG_1185): Orotidine 5'-phosphate decarboxylase (EC 4.1.1.23); pyrE (SDEG_1184): Orotate phosphoribosyltransferase (EC 2.4.2.10).
- carB. Element: TTAATGTCGTCCTGT... at -147 (score 22.6). Genes: carB (SDEG_0797): Carbamoyl-phosphate synthase large chain (EC 6.3.5.5).
- pyrR-pyrP. Element: ATTCCTTTAAAACAG... at -142 (score 72.3). Genes: pyrR (SDEG_0793): Uracil phosphoribosyltransferase (EC 2.4.2.9) / Pyrimidine operon regulatory protein PyrR; pyrP (SDEG_0794): Xanthine/uracil permease.
- SAG2058. Element: ATACCGCTTTAAACA... at -188 (score 39.4). Genes: SAG2058 (SDEG_1321): Predicted pyrimidine transporter, MFS superfamily.
